A KEGG ortholog group

Functional classification:
  KEGG Orthology (KO) > Brite Hierarchies > Protein families: genetic information processing > Chromosome and associated proteins
  Chromosome and associated proteins > Eukaryotic type > Gene silencing > RNA interference (RNAi) pathway > RITS (RNA-induced transcriptional silencing) complex

The ortholog described above: chromo domain-containing protein 1
KEGG ortholog K11595
Symbol: CHP1

Genes in model organisms:
  Schizosaccharomyces pombe (fission yeast): chp1

References:
  Verdel A et al. RNAi-mediated targeting of heterochromatin by the RITS complex. Science 303:672-6 (2004) PMID:14704433
